OptFlux repository model iWV1314: Protein formation
Organism: an organism that the file does not name
1 reaction.

1. Protein formation (r1891)
   0.057 L-lysine_C6H14N2O2 + 0.031 L-phenylalanine_C9H11NO2 + 0.014 L-methionine_C5H11NO2S + 0.095 L-alanine_C3H7NO2 + 0.069 L-leucine_C6H13NO2 + 0.066 L-serine_C3H7NO3 + 0.064 L-valine_C5H11NO2 + 0.094 glycine_C2H5NO2 + 0.02 L-histidine_C6H9N3O2 + 0.011 L-cysteine_C3H7NO2S + 0.048 L-threonine_C4H9NO3 + 0.046 L-aspartate_C4H7NO4 + 0.045 L-isoleucine_C6H13NO2 + 0.08 L-glutamate_C5H9NO4 + 0.046 L-asparagine_C4H8N2O3 + 0.018 L-tryptophan_C11H12N2O2 + 0.044 L-arginine_C6H14N4O2 + 0.028 L-tyrosine_C9H11NO3 + 0.047 L-proline_C5H9NO2 + 0.08 L-glutamine_C5H10N2O3 => protein  (cytosol)